Causal activity model. Organism: Danio rerio.

1. activity of pigk [mutant phenotype: PMID 38902431]
   is causally upstream of or within clustering of voltage-gated sodium channels [mutant phenotype: PMID 38902431]

Gene products: pigk

Model: Clustering of voltage-gated sodium channels enabled by pigk Drer